Pathway: 3alpha(S)-strictosidine biosynthesis
Organism: Rauvolfia serpentina (Serpentine wood) (Ophioxylon serpentinum)

Class: Alkaloid biosynthesis

Sub-pathway: 3alpha(S)-strictosidine from secologanin and tryptamine
Step 1 of 1: Strictosidine synthase 1, gene STR1, UniProt P68175, EC 3.5.99.13
  secologanin + tryptamine => 3alpha(S)-strictosidine + H2O [RHEA:15013] PMID:16531499, PMID:17884630, PMID:18081287
  secologanin + serotonin => (2S,3R,4S)-5-(methoxycarbonyl)-4-[(1S)-2,3,4,9-tetrahydro-1H-beta-carbolin-2-ium-6-ol-1-ylmethyl]-3-vinyl-3,4-dihydro-2H-pyran-2-yl beta-D-glucopyranoside + H2O [RHEA:83987] PMID:17884630
  Location: Vacuole
  Evidence for the pathway: experimental (PMID:16531499, PMID:38212296)
